A KEGG ortholog group

Pathways
* Exopolysaccharide biosynthesis (map00543)
* Biofilm formation - Pseudomonas aeruginosa (map02025)

The ortholog described above: polysaccharide biosynthesis protein PslI
KEGG ortholog K21002
Symbol: pslI

Genes in model organisms
* Pseudomonas aeruginosa PAO1: pslI
